MNXR102251: Steroid 11-beta-hydroxylase

Reaction: H(+) (MNXM1) + 11-deoxycortisol (MNXM728289) + O2 (MNXM735438) + NADPH (MNXM738702) = NADP(+) (MNXM5) + cortisol (MNXM730404) + H2O (WATER)
Mass and charge balanced.
Compounds:
- H(+) (MNXM1; mnx:PROTON), H, charge 1, SMILES [H+]
- 11-deoxycortisol (MNXM728289; chebi:28324), C21H30O4, charge 0, SMILES C[C@]12CCC(=O)C=C1CC[C@@H]1[C@@H]2CC[C@@]2(C)[C@H]1CC[C@]2(O)C(=O)CO
- O2 (MNXM735438; chebi:15379), O2, charge 0, SMILES O=O
- NADPH (MNXM738702; chebi:57783), C21H26N7O17P3, charge -4, SMILES NC(=O)C1=CN([C@@H]2O[C@H](COP(=O)([O-])OP(=O)([O-])OC[C@H]3O[C@@H](N4C=NC5=C4N=CN=C5N)[C@H](OP(=O)([O-])[O-])[C@@H]3O)[C@@H](O)[C@H]2O)C=CC1
- NADP(+) (MNXM5; chebi:58349), C21H25N7O17P3, charge -3, SMILES NC(=O)C1=CC=C[N+]([C@@H]2O[C@H](COP(=O)([O-])OP(=O)([O-])OC[C@H]3O[C@@H](N4C=NC5=C4N=CN=C5N)[C@H](OP(=O)([O-])[O-])[C@@H]3O)[C@@H](O)[C@H]2O)=C1
- cortisol (MNXM730404; chebi:17650), C21H30O5, charge 0, SMILES C[C@]12CCC(=O)C=C1CC[C@@H]1[C@@H]2[C@@H](O)C[C@@]2(C)[C@H]1CC[C@]2(O)C(=O)CO
- H2O (WATER; mnx:WATER), H2O, charge 0, SMILES [H]O[H]
EC numbers: 1.14.15.4 (steroid 11beta-monooxygenase)

The same reaction in each source database:
- BiGG P45011B12m (Steroid 11-beta-hydroxylase): H2O H2O + Nicotinamide adenine dinucleotide phosphate + Crtsl c = H+ + Nicotinamide adenine dinucleotide phosphate - reduced + O2 O2 + 11docrtsl c
- ModelSEED rxn26986 (11-deoxycortisol oxidase; RXN66-357.c): NADPH + O2 + H+ + Cortodoxone = H2O + NADP + Cortisol
- VMH P45011B12m: 11-deoxycortisol + O2 + h + Nicotinamide adenine dinucleotide phosphate - reduced => Water + Nicotinamide adenine dinucleotide phosphate + cortisol
